Regulon: T-box(Tyr) regulon
Species: Lactobacillus delbrueckii subsp. bulgaricus ATCC BAA-365
Database: RegPrecise 3
Biological process: Amino acid metabolism
Effector: Tyr-tRNA
Regulator family: RF00230
Regulog: T-box(Tyr) - Lactobacillaceae
Regulator type: RNA regulatory element
Size: 2 genes in 2 operons
Method: comparative genomics reconstruction; positions are relative to the first gene's start codon

Regulated operons:
Operon tyrT
  Element: AAAATTCGAGTGATC... at -305 (score 57.7)
  tyrT (LBUL_1680): Predicted tyrosine transporter, NhaC family
Operon tyrS
  Element: AAAACGCGACAATGA... at -222 (score 49.1)
  tyrS (LBUL_0219): Tyrosyl-tRNA synthetase (EC 6.1.1.1) ## cluster 1
